Receptor: CATSPER2+CATSPERD
Organism: Homo sapiens

Ligands in cell-cell communication lists:
1. Progesterone (made or released through HSD3B1): listed by CellChatDB v2, CellPhoneDB v5; Progesterone signalling; non-protein signaling; Signaling by Progesterone; ligand-receptor
2. HSD3B1 (3 beta-hydroxysteroid dehydrogenase/Delta 5-->4-isomerase type 1): listed by OmniPath ligrecextra